Fenoprofen Drug Metabolism Action Pathway (PW144690)

Organism: Homo sapiens
Category: Drug Action

Compounds and other labels in the diagram:
Fenoprofen